NCEH1: innate immunity interactions
Curated in InnateDB. Organism: Homo sapiens.

- ZNRF1 interacts with NCEH1 (physical association). anti tag coimmunoprecipitation, epithelial cell, embryonic kidney cell line, PMID 26186194